Pyruvate fermentation to lactate in Streptococcus suis (strain 98HAH33)

Class: Fermentation

Sub-pathway: (S)-lactate from pyruvate
Step 1 of 1: L-lactate dehydrogenase, gene ldh (SSU98_1087), UniProt A4W1K6, EC 1.1.1.27
  (S)-lactate + NAD(+) = pyruvate + NADH + H(+) [RHEA:23444]
  Regulation: Allosterically activated by fructose 1,6-bisphosphate (FBP).
  Location: Cytoplasm
  Function: Catalyzes the conversion of lactate to pyruvate.
  Evidence for the pathway: by sequence model
